Participants:
- (7Z,10Z,13Z,16Z,19Z)-docosapentaenoate: CHEBI:77224; formula C22H33O2, charge -1; SMILES CC/C=C\C/C=C\C/C=C\C/C=C\C/C=C\CCCCCC(=O)[O-]
- reduced [NADPH--hemoprotein reductase]: GENERIC:11964; reactive part FMNH2 (CHEBI:57618)
- O2 [dioxygen]: CHEBI:15379; formula O2, charge 0; SMILES O=O
- 19,20-epoxy-(7Z,10Z,13Z,16Z)-docosatetraenoate [(7Z,10Z,13Z,16Z)-19,20-epoxydocosatetraenoate]: CHEBI:133935; formula C22H33O3, charge -1; SMILES CCC1OC1C/C=C\C/C=C\C/C=C\C/C=C\CCCCCC(=O)[O-]
- oxidized [NADPH--hemoprotein reductase]: GENERIC:11965; reactive part FMN (CHEBI:58210)
- H2O [water]: CHEBI:15377; formula H2O, charge 0; SMILES O
- H(+) [hydron]: CHEBI:15378; formula H, charge 1; SMILES [H+]
Reaction SMILES (left to right): CC/C=C\C/C=C\C/C=C\C/C=C\C/C=C\CCCCCC(=O)[O-].CC1=C(C)C=C2C(=C1)NC1=C(NC(=O)NC1=O)N2C[C@H](O)[C@H](O)[C@H](O)COP(=O)([O-])[O-].O=O>>CCC1OC1C/C=C\C/C=C\C/C=C\C/C=C\CCCCCC(=O)[O-].CC1=C(C)C=C2C(=C1)/N=C1/C(=O)[N-]C(=O)N=C1N2C[C@H](O)[C@H](O)[C@H](O)COP(=O)([O-])[O-].[H]O[H].[H+]
Status: approved, chemically balanced.

Enzymes curated in Swiss-Prot (2 proteins, 1 organisms):
- Homo sapiens (Human): CYP4F8, Cytochrome P450 4F8 (P98187; physiological direction left-to-right; experimental; PMID:16112640); CYP4F12, Cytochrome P450 4F12 (Q9HCS2; physiological direction left-to-right; experimental; PMID:16112640)

Literature: PMID:16112640

These participants make up RHEA:51096: (7Z,10Z,13Z,16Z,19Z)-docosapentaenoate + reduced [NADPH--hemoprotein reductase] + O2 = 19,20-epoxy-(7Z,10Z,13Z,16Z)-docosatetraenoate + oxidized [NADPH--hemoprotein reductase] + H2O + H(+)
